glyoxylate:oxygen oxidoreductase
KEGG reaction R00466

Equation:
Glyoxylate + Oxygen + H2O <=> Oxalate + Hydrogen peroxide

Compounds:
H2O (C00001, H2O)
Oxygen (C00007, O2)
Hydrogen peroxide (C00027, H2O2)
Glyoxylate (C00048, C2H2O3)
Oxalate (C00209, C2H2O4)

Substrate-product pairs:
Glyoxylate / Oxalate (RC00305)
Oxygen / Hydrogen peroxide (RC02755)

Pathways:
Glyoxylate and dicarboxylate metabolism (map00630)
Metabolic pathways (map01100)

Enzymes:
glyoxylate oxidase (EC 1.2.3.5)

Cross-references:
RHEA: 14840
